A compound

[Properties]
- Formula: C20H12
- Exact mass: 252.0939
- Mol weight: 252.31

This compound is Benzo[k]fluoranthene.
KEGG compound C14321
Also called: 11,12-Benzofluoranthene

[Cross-references]
- CAS: 207-08-9
- PubChem: 17395321
- NIKKAJI: J35.618B
